Organism: Homo sapiens

Regulation collected from pathway and interaction resources:
PRKN (E3 ubiquitin-protein ligase parkin) inhibits [this gene product] [BioGRID, HINT, SIGNOR; PMID 22396657, 30504269, 22078885, 24647965, 25969509, 26116755, 26254304, 27605430, 28414322, 28689991, 28710279, 30446597]
PINK1 (Serine/threonine-protein kinase PINK1, mitochondrial) inhibits [this gene product] [PhosphoSite, REACH, RLIMS-P, SIGNOR, Sparser, iPTMnet; PMID 22078885, 22396657, 24647965, 24671417, 28556983, 29700661, 31029640, 32671955, 33468256, 28973175]
AR (Androgen receptor) regulates transcription of [this gene product] [HTRIdb; PMID 20610535]
hsa-miR-139 targets the mRNA of [this gene product] [miRTarBase; PMID 24158791]
hsa-miR-15a-5p targets the mRNA of [this gene product] [miRecords; PMID 18362358]
hsa-miR-16 targets the mRNA of [this gene product] [miRecords; PMID 18362358]
Phosphorylation at Ser156 by PINK1 [PhosphoSite, REACH, RLIMS-P, SIGNOR, Sparser; PMID 24647965, 24671417, 28556983, 29700661, 31029640, 32671955, 33468256, 22078885]
Binding partners, no direction known: TRAK1 [HINT, IntAct, SPIKE; PMID 16630562, 19135897, 24995978, 33961781]

Intercellular roles and location: intracellular, transmembrane, transmembrane predicted

Target: RHOT1
Identifier: Q8IXI2
Protein name: Mitochondrial Rho GTPase 1